Pathway: galactose metabolism
Organism: Clostridium perfringens (strain 13 / Type A)

Class: Carbohydrate metabolism

Member: Galactokinase, gene galK (CPE1345), UniProt Q8XKP9, EC 2.7.1.6
  alpha-D-galactose + ATP = alpha-D-galactose 1-phosphate + ADP + H(+) [RHEA:13553]
  Location: Cytoplasm
  Evidence for the pathway: by sequence model
Member: Galactose-1-phosphate uridylyltransferase, gene galT (CPE1346), UniProt Q8XKP8, EC 2.7.7.12
  alpha-D-galactose 1-phosphate + UDP-alpha-D-glucose = alpha-D-glucose 1-phosphate + UDP-alpha-D-galactose [RHEA:13989]
  Location: Cytoplasm
  Evidence for the pathway: by sequence model
